Pathway figure: WWP1-involved signaling pathways and regulatory mechanisms
Paper: Portrait of WWP1: the current state in human cancer. Jiaming Lei, et al. Front Cell Dev Biol. 2024;12(NA). PMC11821962, F4
Possible Homo sapiens genes, matched automatically to the figure's text: BAP1, SMAD2, KLF5, ERBB4, WWP1, PTEN, RNF11, NDFIP1, MYC, KLF14

Caption: WWP1-involved signaling pathways and regulatory mechanisms. Upstream regulators of WWP1 include miR-30a-5p, miR-21-5p, miR-16-5p, miR-129-5p, miR-129-3p, miR-584-5p, miR-452, YAP, TAZ, MYC, and BAP1. WWP1 regulates downstream substrates through ubiquitination, including Smad2, PTEN, ErbB4, KLF5, LATS1, NDFIP1, p63, RNF11, TβRI, and p27. These pathways collectively regulate growth, proliferation, migration, invasion, apoptosis, autophagy, tumorigenesis, and other biological processes
